Relations of Homo sapiens PGM5 in Comparative Toxicogenomics Database, through Pathway Commons
This database curates links between chemicals and genes. Its gene-to-gene pairs are inferred by rule, often only because both genes are linked to the same chemical, so the cited papers may not show a direct effect.

PGM5 has its expression controlled by NOG [PMID 27188386].
PGM5 is affected by 17beta-estradiol [PMID 31614463]; 2,4,6-tribromophenol [PMID 31675489]; 4,4'-sulfonyldiphenol [PMID 31601247]; 8-Br-cAMP [PMID 22079614]; Aflatoxin B2 alpha [PMID 30157460]; FR900359 [PMID 37730182]; MeIQx [PMID 20816883]; N(alpha)-methyl-L-tryptophan [PMID 31054353]; O-methyleugenol [PMID 32234424]; S-(1,2-dichlorovinyl)-L-cysteine [PMID 35811015]; aflatoxin B1 [PMID 27153756]; all-trans-retinoic acid [PMID 21934132, 23830798]; benzo[a]pyrene [PMID 27901495, 30157460]; bisphenol A [PMID 37567409]; cytarabine [PMID 21198554]; diallyl disulfide [PMID 36758788]; dorsomorphin [PMID 27188386]; doxorubicin [PMID 29803840]; ethylparaben [PMID 37690743]; lipopolysaccharide [PMID 35811015]; mercury dibromide [PMID 26272509, 27188386]; methylmercury chloride [PMID 28001369]; nickel atom [PMID 24768652, 25583101]; paracetamol [PMID 29067470]; silicon dioxide [PMID 25895662].
PGM5 is affected by sulforaphane [PMID 31838189]; trichostatin A [PMID 24935251]; valproic acid [PMID 23179753, 26272509, 27188386, 28001369, 29154799]; zoledronic acid [PMID 24714768].